Organism: Ehrlichia canis (strain Jake)

Sub-pathway: biotin from 7,8-diaminononanoate
Step 2 of 2: Biotin synthase, gene bioB (Ecaj_0657), UniProt Q3YRG6, EC 2.8.1.6
  (4R,5S)-dethiobiotin + (sulfur carrier)-SH + 2 reduced [2Fe-2S]-[ferredoxin] + 2 S-adenosyl-L-methionine = (sulfur carrier)-H + biotin + 2 5'-deoxyadenosine + 2 L-methionine + 2 oxidized [2Fe-2S]-[ferredoxin] [RHEA:22060]
  Cofactors: [4Fe-4S] cluster, [2Fe-2S] cluster
  Evidence for the pathway: by sequence model

Pathway: biotin biosynthesis (cofactor biosynthesis) in Ehrlichia canis (strain Jake).
